MNXR130493: reaction in the MetaNetX namespace

Reaction: Phosphatase + ((STAT1)(STAT1_activated)) = ((STAT1_activated)(STAT1_activated)(PP))
Not balanced or not checked.
Compounds:
- Phosphatase (MNXM163554; sabiorkM:26531)
- ((STAT1)(STAT1_activated)) (MNXM163924; sabiorkM:26520)
- ((STAT1_activated)(STAT1_activated)(PP)) (MNXM163926; sabiorkM:26526)

The same reaction in each source database:
- SABIO-RK 11415: ((STAT1_activated)(STAT1_activated)(PP)) = ((STAT1)(STAT1_activated)) + Phosphatase
